Relations of Homo sapiens EGFR in INOH, through Pathway Commons
Pathway Commons derived these pairs by rule from the database's reactions. Any PMIDs belong to those reactions, and may not test the pair. Where INOH names a whole class, such as kinases, every member is listed, tested or not.

EGFR changes the state of AKT1 [PMID 1374684, 1381348, 2466336, 2833705, 7543144, 7624799 and 120 more]; AKT2 [PMID 1374684, 1381348, 2466336, 2833705, 7543144, 7624799 and 123 more]; AKT3 [PMID 1374684, 1381348, 2466336, 2833705, 7543144, 7624799 and 118 more].
EGFR controls phosphorylation of AKT1 [PMID 15996891, 16303314]; AKT2 [PMID 15996891, 16303314]; AKT3 [PMID 15996891, 16303314].